RPL28: pathway-derived functional interactions
Reactome functional interaction network. Organism: Homo sapiens.

- RPL28 acts on [catalysis, same complex, shared input] EEF1A1.
- RPL28 acts on [catalysis] EIF2S1, EIF2S2, EIF2S3.
- RPL28 acts on and is acted on by [catalysis, same complex, shared input] FAU, RPL10, RPL10A, RPL11, RPL12, RPL13, RPL13A, RPL14, RPL15, RPL17, RPL18, RPL18A, RPL19, RPL21, RPL22, RPL23, RPL23A, RPL24, RPL26, RPL27, RPL27A, RPL29, RPL3, RPL30, RPL31, RPL32, RPL34, RPL35, RPL35A, RPL36, RPL36A, RPL37, RPL37A, RPL38, RPL39, RPL4, RPL41, RPL5, RPL6, RPL7, RPL7A, RPL8, RPL9, RPLP0, RPLP1, RPLP2, RPS10, RPS11, RPS12, RPS13, RPS14, RPS15, RPS15A, RPS16, RPS17, RPS18, RPS19, RPS2, RPS20, RPS21, RPS23, RPS24, RPS25, RPS26, RPS27, RPS27A, RPS28, RPS29, RPS3, RPS3A, RPS4X, RPS4Y1, RPS5, RPS6, RPS7, RPS8, RPS9, RPSA, UBA52.
- RPL28 is acted on by [activation] DNAJC3, GRSF1.
- RPL28 is acted on by [catalysis, same complex, shared input] SECISBP2.
- RPL28 is acted on by [catalysis] SEC11A, SEC11C, SPCS1, SPCS2, SPCS3.
- RPL28 is functionally linked, without direction, to [same complex, shared input] CASC3, DDOST, EEFSEC, EIF4A3, EIF4G1, EIF5B, ETF1, GSPT1, GSPT2, IMPACT, MAGOH, MAGOHB, NCBP1, NCBP2, PABPC1, PPP2CA, PPP2R1A, PPP2R2A, RBM8A, RNPS1, RPN1, RPN2, SEC61B, SEC61G, SMG1, SMG5, SMG6, SMG7, SMG8, SMG9, SRP14, SRP19, SRP54, SRP68, SRP72, SRP9, SRPRA, SRPRB, SSR1, SSR2, SSR3, SSR4, TRAM1, UPF1, UPF2, UPF3A, UPF3B.
- RPL28 is functionally linked, without direction, to [same complex] EIF2AK4, GCN1.
- RPL28 is functionally linked, without direction, to [shared input] DCP1A, EEF2, EIF1AX, PNRC2.